# RLN signalling
Organism: Homo sapiens
Source: CellChatDB v2

Ligand -> receptor pairs (+ joins subunits):
INSL3 -> RXFP2 (secreted signaling; KEGG: hsa04080)
INSL3 -> RXFP1 (secreted signaling; KEGG: hsa04080)
INSL3 -> RXFP4 (secreted signaling; KEGG: hsa04080)
INSL3 -> RXFP3 (secreted signaling; KEGG: hsa04080)
INSL5 -> RXFP4 (secreted signaling; KEGG: hsa04080)
INSL5 -> RXFP3 (secreted signaling; KEGG: hsa04080)
INSL5 -> RXFP2 (secreted signaling; KEGG: hsa04080)
INSL5 -> RXFP1 (secreted signaling; KEGG: hsa04080)
RLN1 -> RXFP2 (secreted signaling; KEGG: hsa04080)
RLN1 -> RXFP1 (secreted signaling; KEGG: hsa04080)
RLN1 -> RXFP3 (secreted signaling; KEGG: hsa04080)
RLN1 -> RXFP4 (secreted signaling; KEGG: hsa04080)
RLN3 -> RXFP3 (secreted signaling; KEGG: hsa04080)
RLN3 -> RXFP1 (secreted signaling; KEGG: hsa04080)
RLN3 -> RXFP4 (secreted signaling; KEGG: hsa04080)
RLN3 -> RXFP2 (secreted signaling; KEGG: hsa04080)

Ligand-side genes: INSL3 (Insulin-like 3); INSL5 (Insulin-like peptide INSL5); RLN1 (Prorelaxin H1); RLN3 (Relaxin-3)
Receptor genes: RXFP1 (Relaxin receptor 1); RXFP2 (Relaxin receptor 2); RXFP3 (Relaxin-3 receptor 1); RXFP4 (Relaxin-3 receptor 2)